Protein kinase superfamily, CMGC Ser/Thr protein kinase
Organism: Homo sapiens
Source: UniProt family, family

Members (62):
1. CDK1, CDK10, CDK11A, CDK11B, CDK12, CDK13, CDK14, CDK15, CDK16, CDK17, CDK18, CDK19, CDK2, CDK20, CDK3, CDK4, CDK5, CDK6, CDK7, CDK8, CDK9, CDKL1, CDKL2, CDKL3, CDKL4, CDKL5, CILK1, CLK1, CLK2, CLK3, CLK4, DYRK1A, DYRK1B, DYRK2, DYRK3, DYRK4, GSK3A, GSK3B, HIPK1, HIPK2, HIPK3, HIPK4, MAK, MAPK1, MAPK10, MAPK11, MAPK12, MAPK13, MAPK14, MAPK15
2. MAPK3, MAPK4, MAPK6, MAPK7, MAPK8, MAPK9, MOK, NLK, PRP4K, SRPK1, SRPK2, SRPK3